alpha-glutamylaspartic acid
Homo sapiens, Comparative Toxicogenomics Database, MeSH C038048

Effects on cell and tissue processes:
- [sodium arsenite affects amino acid metabolic process] which results in increased abundance of alpha-glutamylaspartic acid, in Hep G2 Cells (PMID 38734222)
